C1y-C4a:O2x-*:C1y+O1a-C1c+O4a; O2x-O2b:C1y+*-*+P1b:C1x-C1b
KEGG reaction class RC00550 (atom-type changes at the reaction centre, the different atoms and the matched atoms)

Substrate-product pairs:
- D-Arabinose / D-Arabinose 5-phosphate

Reactions:
- ATP + D-Arabinose <=> ADP + D-Arabinose 5-phosphate (R01573)
